Ortholog: uncharacterized protein
KEGG ortholog K09992

Functional classification:
KEGG Orthology (KO) > Not Included in Pathway or Brite > Poorly characterized > Function unknown

Cross-references:
COG: COG3828
